Biotransformation rule bt0441: Acenaphthalenequinone derivative -> Naphthalene-1,8-dicarboxylate derivative (EAWAG-BBD)

Aerobic Likelihood: Very likely
EAWAG-BBD Reaction(s):
- Acenaphthenequinone (O=c1c2cccc3cccc(c23)c1=O) => Naphthalene-1,8-dicarboxylate ([O-]C(=O)c1cccc2cccc(C([O-])=O)c12); catalysed by no enzyme named; reference: Selifonov SA, Grifoll M, Eaton RW, Chapman PJ. Appl Environ Microbiol (1996) 62(2): 507-14.
Comments:
Based on Selifinov et al. (1996).